Pathway: peptidoglycan biosynthesis
Organism: Corynebacterium efficiens (strain DSM 44549 / YS-314 / AJ 12310 / JCM 11189 / NBRC 100395)

Class: Cell wall biogenesis

Member: D-alanine--D-alanine ligase, gene ddl (CE1431), UniProt Q8FPQ9, EC 6.3.2.4
  2 D-alanine + ATP = D-alanyl-D-alanine + ADP + phosphate + H(+) [RHEA:11224]
  Cofactors: Mg(2+), Mn(2+)
  Location: Cytoplasm
  Function: Cell wall formation.
  Evidence for the pathway: by sequence model
Member: Phospho-N-acetylmuramoyl-pentapeptide-transferase, gene mraY (CE2056), UniProt Q8FNT7, EC 2.7.8.13
  UDP-N-acetyl-alpha-D-muramoyl-L-alanyl-gamma-D-glutamyl-meso-2,6-diaminopimeloyl-D-alanyl-D-alanine + di-trans,octa-cis-undecaprenyl phosphate = di-trans,octa-cis-undecaprenyl diphospho-N-acetyl-alpha-D-muramoyl-L-alanyl-D-glutamyl-meso-2,6-diaminopimeloyl-D-alanyl-D-alanine + UMP [RHEA:28386]
  Cofactors: Mg(2+)
  Location: Cell membrane; Multi-pass membrane protein
  Evidence for the pathway: by sequence model
Member: UDP-N-acetylglucosamine 1-carboxyvinyltransferase, gene murA (CE2443), UniProt Q8FMR0, EC 2.5.1.7
  phosphoenolpyruvate + UDP-N-acetyl-alpha-D-glucosamine = UDP-N-acetyl-3-O-(1-carboxyvinyl)-alpha-D-glucosamine + phosphate [RHEA:18681]
  Location: Cytoplasm
  Function: Cell wall formation. Adds enolpyruvyl to UDP-N-acetylglucosamine.
  Evidence for the pathway: by sequence model
Member: UDP-N-acetylmuramate--L-alanine ligase, gene murC (CE2052), UniProt Q8FNU1, EC 6.3.2.8
  UDP-N-acetyl-alpha-D-muramate + L-alanine + ATP = UDP-N-acetyl-alpha-D-muramoyl-L-alanine + ADP + phosphate + H(+) [RHEA:23372]
  Location: Cytoplasm
  Function: Cell wall formation.
  Evidence for the pathway: by sequence model
Member: UDP-N-acetylmuramoylalanine--D-glutamate ligase, gene murD (CE2055), UniProt Q8FNT8, EC 6.3.2.9
  UDP-N-acetyl-alpha-D-muramoyl-L-alanine + D-glutamate + ATP = UDP-N-acetyl-alpha-D-muramoyl-L-alanyl-D-glutamate + ADP + phosphate + H(+) [RHEA:16429]
  Location: Cytoplasm
  Evidence for the pathway: by sequence model
Member: UDP-N-acetylmuramoyl-L-alanyl-D-glutamate--2,6-diaminopimelate ligase, gene murE (CE2058), UniProt Q8FNT5, EC 6.3.2.13
  UDP-N-acetyl-alpha-D-muramoyl-L-alanyl-D-glutamate + meso-2,6-diaminopimelate + ATP = UDP-N-acetyl-alpha-D-muramoyl-L-alanyl-gamma-D-glutamyl-meso-2,6-diaminopimelate + ADP + phosphate + H(+) [RHEA:23676]
  Cofactors: Mg(2+)
  Location: Cytoplasm
  Function: Catalyzes the addition of meso-diaminopimelic acid to the nucleotide precursor UDP-N-acetylmuramoyl-L-alanyl-D-glutamate (UMAG) in the biosynthesis of bacterial cell-wall peptidoglycan.
  Evidence for the pathway: by sequence model
Member: UDP-N-acetylglucosamine--N-acetylmuramyl-(pentapeptide) pyrophosphoryl-undecaprenol N-acetylglucosamine transferase, gene murG (CE2053), UniProt Q8FNU0, EC 2.4.1.227
  di-trans,octa-cis-undecaprenyl diphospho-N-acetyl-alpha-D-muramoyl-L-alanyl-D-glutamyl-meso-2,6-diaminopimeloyl-D-alanyl-D-alanine + UDP-N-acetyl-alpha-D-glucosamine = di-trans,octa-cis-undecaprenyl diphospho-[N-acetyl-alpha-D-glucosaminyl-(1->4)]-N-acetyl-alpha-D-muramoyl-L-alanyl-D-glutamyl-meso-2,6-diaminopimeloyl-D-alanyl-D-alanine + UDP + H(+) [RHEA:31227]
  Location: Cell membrane; Peripheral membrane protein; Cytoplasmic side
  Function: Cell wall formation. Catalyzes the transfer of a GlcNAc subunit on undecaprenyl-pyrophosphoryl-MurNAc-pentapeptide (lipid intermediate I) to form undecaprenyl-pyrophosphoryl-MurNAc-(pentapeptide)GlcNAc (lipid intermediate II).
  Evidence for the pathway: by sequence model
Member: Glutamate racemase, gene murI (CE2403), UniProt Q8FMU6, EC 5.1.1.3
  L-glutamate = D-glutamate [RHEA:12813]
  Function: Provides the (R)-glutamate required for cell wall biosynthesis.
  Evidence for the pathway: by sequence model
